Possible Mus musculus genes, matched automatically to the figure's text: ci, Cftr, pr

Caption: The differences between large and small cholangiocytes: i) in size; ii) in location within the biliary tree and iii) in the secretive pathway, are depicted. As reported in figure small cholangiocytes are able to migrate and replace the large ones when the latter are damaged. Symbols: ● = secretin. Abbreviations: AE2 = Anion Exchanger 2; ATP = Adenosine Triphosphate; cAMP = adenosine 3’,5’-cyclic monophosphate; CFTR = Cystic Fibrosis Transmembrane Conductance Regulator; IP3 = Inositol trisphosphate; PKA = Protein Kinase A; p-PKA = phosphorylated-Protein Kinase A; PR = purine receptor; SR=secretin receptor; TMEM 16A= Transmembrane member 16A.
Paper: The Functional Role of the Secretin/Secretin Receptor Signaling During Cholestatic Liver Injury. Nan Wu, et al. Hepatology. ;72(6):2219-2227. PMC8957864, F1
Pathway figure: Functional Role of the Secretin/Secretin Receptor Signaling During Cholestatic Liver Injury
